Phospholipid metabolism in Bartonella henselae (strain ATCC 49882 / DSM 28221 / CCUG 30454 / Houston 1) (Rochalimaea henselae)

Class: Lipid metabolism

Member: Phosphate acyltransferase, gene plsX (BH07620), UniProt Q6G3K5, EC 2.3.1.274
  a fatty acyl-[ACP] + phosphate = an acyl phosphate + holo-[ACP] [RHEA:42292]
  Location: Cytoplasm
  Function: Catalyzes the reversible formation of acyl-phosphate (acyl-PO(4)) from acyl-[acyl-carrier-protein] (acyl-ACP). This enzyme utilizes acyl-ACP as fatty acyl donor, but not acyl-CoA.
  Evidence for the pathway: by sequence model
Member: Glycerol-3-phosphate acyltransferase, gene plsY (BH08180), UniProt Q6G3F5, EC 2.3.1.275
  an acyl phosphate + sn-glycerol 3-phosphate = a 1-acyl-sn-glycero-3-phosphate + phosphate [RHEA:34075]
  Location: Cell inner membrane; Multi-pass membrane protein
  Function: Catalyzes the transfer of an acyl group from acyl-phosphate (acyl-PO(4)) to glycerol-3-phosphate (G3P) to form lysophosphatidic acid (LPA). This enzyme utilizes acyl-phosphate as fatty acyl donor, but not acyl-CoA or acyl-ACP.
  Evidence for the pathway: by sequence model
